A mathematical model

Compartments: Cyt; EC; PM

Species
- PointedT_Cyt [Cyt]: initial vcField('Field_20_50_Cap_1_Kdis_5', 'PointedT', 200.0, 'Volume')
- GATBThy_Cyt [Cyt]: initial vcField('Field_20_50_Cap_1_Kdis_5', 'GATBThy', 200.0, 'Volume')
- BarbedDPi_Cyt [Cyt]: initial vcField('Field_20_50_Cap_1_Kdis_5', 'BarbedDPi', 200.0, 'Volume')
- PointedD_Cyt [Cyt]: initial vcField('Field_20_50_Cap_1_Kdis_5', 'PointedD', 200.0, 'Volume')
- Prof_Cyt [Cyt]: initial vcField('Field_20_50_Cap_1_Kdis_5', 'Prof', 200.0, 'Volume')
- CBarbedDPi_Cyt [Cyt]: initial vcField('Field_20_50_Cap_1_Kdis_5', 'CBarbedDPi', 200.0, 'Volume')
- CofFADcounter_Cyt [Cyt]: initial vcField('Field_20_50_Cap_1_Kdis_5', 'CofFADcounter', 200.0, 'Volume')
- Arp23_Cyt [Cyt]: initial vcField('Field_20_50_Cap_1_Kdis_5', 'Arp23', 200.0, 'Volume')
- Cof_Cyt [Cyt]: initial vcField('Field_20_50_Cap_1_Kdis_5', 'Cof', 200.0, 'Volume')
- ActiveArp_PM [PM]: initial vcField('Field_20_50_Cap_1_Kdis_5', 'ActiveArp_PM', 200.0, 'Volume')
- PointedTArpFAT_Cyt [Cyt]: initial vcField('Field_20_50_Cap_1_Kdis_5', 'PointedTArpFAT', 200.0, 'Volume')
- PointedTArpFADPi_Cyt [Cyt]: initial vcField('Field_20_50_Cap_1_Kdis_5', 'PointedTArpFADPi', 200.0, 'Volume')
- PointedTArpFAD_Cyt [Cyt]: initial vcField('Field_20_50_Cap_1_Kdis_5', 'PointedTArpFAD', 200.0, 'Volume')
- PointedDPi_Cyt [Cyt]: initial vcField('Field_20_50_Cap_1_Kdis_5', 'PointedDPi', 200.0, 'Volume')
- GAT_Cyt [Cyt]: initial vcField('Field_20_50_Cap_1_Kdis_5', 'GAT', 200.0, 'Volume')
- GAD_Cyt [Cyt]: initial vcField('Field_20_50_Cap_1_Kdis_5', 'GAD', 200.0, 'Volume')
- GADPiBThy_Cyt [Cyt]: initial vcField('Field_20_50_Cap_1_Kdis_5', 'GADPiBThy', 200.0, 'Volume')
- PointedDArpFAD_Cyt [Cyt]: initial vcField('Field_20_50_Cap_1_Kdis_5', 'PointedDArpFAD', 200.0, 'Volume')
- CofFADPi_Cyt [Cyt]: initial vcField('Field_20_50_Cap_1_Kdis_5', 'CofFADPi', 200.0, 'Volume')
- PointedDPiArpFAD_Cyt [Cyt]: initial vcField('Field_20_50_Cap_1_Kdis_5', 'PointedDPiArpFAD', 200.0, 'Volume')
- CofFAD1_Cyt [Cyt]: initial vcField('Field_20_50_Cap_1_Kdis_5', 'CofFAD1', 200.0, 'Volume')
- CBarbedT_Cyt [Cyt]: initial vcField('Field_20_50_Cap_1_Kdis_5', 'CBarbedT', 200.0, 'Volume')
- GADPiProf_Cyt [Cyt]: initial vcField('Field_20_50_Cap_1_Kdis_5', 'GADPiProf', 200.0, 'Volume')
- CBarbedD_Cyt [Cyt]: initial vcField('Field_20_50_Cap_1_Kdis_5', 'BarbedD', 200.0, 'Volume')
- BarbedT_Cyt [Cyt]: initial vcField('Field_20_50_Cap_1_Kdis_5', 'BarbedT', 200.0, 'Volume')
- GATProf_Cyt [Cyt]: initial vcField('Field_20_50_Cap_1_Kdis_5', 'GATProf', 200.0, 'Volume')
- BarbedD_Cyt [Cyt]: initial vcField('Field_20_50_Cap_1_Kdis_5', 'BarbedD', 200.0, 'Volume')
- GADPi_Cyt [Cyt]: initial vcField('Field_20_50_Cap_1_Kdis_5', 'GADPi', 200.0, 'Volume')
- CofFAD2_Cyt [Cyt]: initial vcField('Field_20_50_Cap_1_Kdis_5', 'CofFAD2', 200.0, 'Volume')
- FAD_Cyt [Cyt]: initial vcField('Field_20_50_Cap_1_Kdis_5', 'FAD', 200.0, 'Volume')
- FAT_Cyt [Cyt]: initial vcField('Field_20_50_Cap_1_Kdis_5', 'FAT', 200.0, 'Volume')
- FADPi_Cyt [Cyt]: initial vcField('Field_20_50_Cap_1_Kdis_5', 'FADPi', 200.0, 'Volume')
- GADBThy_Cyt [Cyt]: initial vcField('Field_20_50_Cap_1_Kdis_5', 'GADBThy', 200.0, 'Volume')
- BThy_Cyt [Cyt]: initial vcField('Field_20_50_Cap_1_Kdis_5', 'BThy', 200.0, 'Volume')
- Cap_Cyt [Cyt]: initial vcField('Field_20_50_Cap_1_Kdis_5', 'Cap', 200.0, 'Volume')
- GADProf_Cyt [Cyt]: initial vcField('Field_20_50_Cap_1_Kdis_5', 'GADProf', 200.0, 'Volume')
- ActiveNWASP_PM [PM]: initial vcField('Field_20_50_Cap_1_Kdis_5', 'ActiveNWASP_PM', 200.0, 'Volume')
- GA_Cyt [Cyt]: initial vcField('Field_20_50_Cap_1_Kdis_5', 'GA', 200.0, 'Volume')
- GAProf_Cyt [Cyt]: initial vcField('Field_20_50_Cap_1_Kdis_5', 'GAProf', 200.0, 'Volume')
- ProfBT_Cyt [Cyt]: initial vcField('Field_20_50_Cap_1_Kdis_5', 'ProfBT', 200.0, 'Volume')
- ProfBDPi_Cyt [Cyt]: initial vcField('Field_20_50_Cap_1_Kdis_5', 'ProfBDPi', 200.0, 'Volume')
- ProfBD_Cyt [Cyt]: initial vcField('Field_20_50_Cap_1_Kdis_5', 'ProfBD', 200.0, 'Volume')
- PointedDPiArpFAT_Cyt [Cyt]: initial vcField('Field_20_50_Cap_1_Kdis_5', 'PointedDPiArpFAT', 200.0, 'Volume')
- PointedDPiArpFADPi_Cyt [Cyt]: initial vcField('Field_20_50_Cap_1_Kdis_5', 'PointedDPiArpFADPi', 200.0, 'Volume')
- PointedDArpFAT_Cyt [Cyt]: initial vcField('Field_20_50_Cap_1_Kdis_5', 'PointedDArpFAT', 200.0, 'Volume')
- PointedDArpFADPi_Cyt [Cyt]: initial vcField('Field_20_50_Cap_1_Kdis_5', 'PointedDArpFADPi', 200.0, 'Volume')
- VASP_Cyt [Cyt]: initial 4.98
- CBarbedT_dark_Cyt [Cyt]: initial 0
- CBarbedDPi_dark_Cyt [Cyt]: initial 0
- CBarbedD_dark_Cyt [Cyt]: initial 0
- laser_Cyt [Cyt]: initial exp( - (0.016129 * ((x * x) + (( - 20.0 + y) * ( - 20.0 + y)))))
- Cap_dark_Cyt [Cyt]: initial 0
- Cap_Cap_Cyt [Cyt]: initial (y < 0.3)
- VASP_BarbedD_Cyt [Cyt]: initial vcField('Field_20_50_Cap_1_Kdis_5', 'VASP_BarbedD', 200.0, 'Volume')
- VASP_BarbedDPi_Cyt [Cyt]: initial vcField('Field_20_50_Cap_1_Kdis_5', 'VASP_BarbedDPi', 200.0, 'Volume')
- VASP_BarbedT_Cyt [Cyt]: initial vcField('Field_20_50_Cap_1_Kdis_5', 'VASP_BarbedT', 200.0, 'Volume')
- Stim_PM [PM]: initial (50.0 * (y > 24.0))

Reactions
1. Prof Branching FAT: 2 GATProf_Cyt [Cyt] + ActiveArp_PM [PM] + FAT_Cyt [Cyt] <=> 2 Prof_Cyt [Cyt] + PointedTArpFAT_Cyt [Cyt] + ActiveNWASP_PM [PM] + BarbedT_Cyt [Cyt]
   rate = (Kf * FAT_Cyt * (GATProf_Cyt ^ 2.0) * ActiveArp_PM)
   with Kf = 0.00054 1000000000 m9.mol-3.s-1
   in PM
2. GADPiProf to BarbedDPi: GADPiProf_Cyt [Cyt] + BarbedDPi_Cyt [Cyt] <=> FADPi_Cyt [Cyt] + ProfBDPi_Cyt [Cyt]
   modifiers: PointedDPi_Cyt [Cyt] (raises the rate), BarbedD_Cyt [Cyt], BarbedT_Cyt [Cyt]
   rate = ((KfGATPBarb * BarbedDPi_Cyt * GADPiProf_Cyt) - ((1.0 - exp( - (FADPi_Cyt / PointedDPi_Cyt))) * KrGATPBarb * ProfBDPi_Cyt * BarbedDPi_Cyt / (BarbedD_Cyt + BarbedDPi_Cyt + BarbedT_Cyt)))
   in Cyt
3. GADPi to GADPiProf: GADPi_Cyt [Cyt] + Prof_Cyt [Cyt] <=> GADPiProf_Cyt [Cyt]
   rate = (((Kf * GADPi_Cyt) * Prof_Cyt) - (Kr * GADPiProf_Cyt))
   with Kf = 14 s-1.uM-1, Kr = 1.3 s-1
   in Cyt
4. CofFADPi to CofFAD1: CofFADPi_Cyt [Cyt] <=> CofFAD1_Cyt [Cyt]
   rate = ((kf * CofFADPi_Cyt) - (KrPiRelease * Pi * CofFAD1_Cyt))
   with kf = 0.04 s-1
   in Cyt
5. BarbedDPi to BarbedD: BarbedDPi_Cyt [Cyt] <=> BarbedD_Cyt [Cyt]
   rate = ((KfPiRelease * BarbedDPi_Cyt) - (KrPiRelease * Pi * BarbedD_Cyt))
   in Cyt
6. GA_GAD: GA_Cyt [Cyt] <=> GAD_Cyt [Cyt]
   rate = ((Kf * GA_Cyt) - (Kr * GAD_Cyt))
   with Kf = (kp * ADP) s-1, Kr = 0.071 s-1, kp = 0.9 uM-1.s-1, ADP = 2000 uM
   in Cyt
7. GA_GAT: GA_Cyt [Cyt] <=> GAT_Cyt [Cyt]
   rate = ((Kf * GA_Cyt) - (Kr * GAT_Cyt))
   with Kf = (kp * ATP) s-1, Kr = 0.011 s-1, kp = 1.7 uM-1.s-1, ATP = 10000 uM
   in Cyt
8. GAProf_GADProf: GAProf_Cyt [Cyt] <=> GADProf_Cyt [Cyt]
   rate = ((Kf * GAProf_Cyt) - (Kr * GADProf_Cyt))
   with Kf = (kp * ADP) s-1, Kr = 8 s-1, kp = 1.2 uM-1.s-1, ADP = 2000 uM
   in Cyt
9. PDPiAFADPi to PDAFADPi: PointedDPiArpFADPi_Cyt [Cyt] <=> PointedDArpFADPi_Cyt [Cyt]
   rate = ((KfPiRelease * PointedDPiArpFADPi_Cyt) - (KrPiRelease * Pi * PointedDArpFADPi_Cyt))
   in Cyt
10. PDPiAFAD to PDAFAD: PointedDPiArpFAD_Cyt [Cyt] <=> PointedDArpFAD_Cyt [Cyt]
   rate = ((KfPiRelease * PointedDArpFAD_Cyt) - (KrPiRelease * Pi * PointedDArpFAD_Cyt))
   in Cyt
11. Branching FAD: 2 GAT_Cyt [Cyt] + ActiveArp_PM [PM] + FAD_Cyt [Cyt] <=> PointedTArpFAD_Cyt [Cyt] + ActiveNWASP_PM [PM] + BarbedT_Cyt [Cyt]
   rate = (Kf * FAD_Cyt * (GAT_Cyt ^ 2.0) * ActiveArp_PM)
   with Kf = 0.00054 1000000000 m9.mol-3.s-1
   in PM
12. PDPiAFAT to PDPiAFADPi: PointedDPiArpFAT_Cyt [Cyt] <=> PointedDPiArpFADPi_Cyt [Cyt]
   rate = ((Kf * PointedDPiArpFAT_Cyt) - (Kr * PointedDPiArpFADPi_Cyt))
   with Kf = 0.3 s-1, Kr = 0 s-1
   in Cyt
13. GAT to GATProf: GAT_Cyt [Cyt] + Prof_Cyt [Cyt] <=> GATProf_Cyt [Cyt]
   rate = (((Kf * GAT_Cyt) * Prof_Cyt) - (Kr * GATProf_Cyt))
   with Kf = 14 s-1.uM-1, Kr = 1.3 s-1
   in Cyt
14. GAT to BarbedD: GAT_Cyt [Cyt] + BarbedD_Cyt [Cyt] <=> BarbedT_Cyt [Cyt] + FAD_Cyt [Cyt]
   modifiers: PointedD_Cyt [Cyt], BarbedDPi_Cyt [Cyt]
   rate = ((KfGATBarb * BarbedD_Cyt * GAT_Cyt) - ((1.0 - exp( - (FAD_Cyt / PointedD_Cyt))) * KrGATBarb * BarbedT_Cyt * BarbedD_Cyt / (BarbedD_Cyt + BarbedDPi_Cyt + BarbedT_Cyt)))
   in Cyt
15. ProfBD_dis: ProfBD_Cyt [Cyt] <=> BarbedD_Cyt [Cyt] + Prof_Cyt [Cyt]
   rate = ((Kf * ProfBD_Cyt) - ((Kr * BarbedD_Cyt) * Prof_Cyt))
   with Kf = 300 s-1, Kr = 15 s-1.uM-1
   in Cyt
16. BarbedT to BarbedDPi: BarbedT_Cyt [Cyt] <=> BarbedDPi_Cyt [Cyt]
   rate = ((Kf * BarbedT_Cyt) - (Kr * BarbedDPi_Cyt))
   with Kf = 0.3 s-1, Kr = 0 s-1
   in Cyt
17. GADPiProf to BarbedD: BarbedD_Cyt [Cyt] + GADPiProf_Cyt [Cyt] <=> FAD_Cyt [Cyt] + ProfBDPi_Cyt [Cyt]
   modifiers: PointedD_Cyt [Cyt], BarbedDPi_Cyt [Cyt], BarbedT_Cyt [Cyt]
   rate = ((KfGATPBarb * BarbedD_Cyt * GADPiProf_Cyt) - ((1.0 - exp( - (FAD_Cyt / PointedD_Cyt))) * KrGATPBarb * ProfBDPi_Cyt * BarbedD_Cyt / (BarbedD_Cyt + BarbedDPi_Cyt + BarbedT_Cyt)))
   in Cyt
18. ProfBDPi_dis: ProfBDPi_Cyt [Cyt] <=> Prof_Cyt [Cyt] + BarbedDPi_Cyt [Cyt]
   rate = ((Kf * ProfBDPi_Cyt) - ((Kr * Prof_Cyt) * BarbedDPi_Cyt))
   with Kf = 300 s-1, Kr = 15 s-1.uM-1
   in Cyt
19. GAD to PointedD: GAD_Cyt [Cyt] <=> FAD_Cyt [Cyt]
   modifiers: PointedD_Cyt [Cyt] (raises the rate), PointedDPi_Cyt [Cyt] (raises the rate), PointedT_Cyt [Cyt] (raises the rate)
   rate = ((KfGADPoint * PointedD_Cyt * GAD_Cyt) - ((1.0 - exp( - (FAD_Cyt / PointedD_Cyt))) * KrGADPoint * PointedD_Cyt * PointedD_Cyt / (PointedD_Cyt + PointedDPi_Cyt + PointedT_Cyt)))
   in Cyt
20. PointedTArp dissociate FAD: PointedTArpFAD_Cyt [Cyt] <=> FAD_Cyt [Cyt] + Arp23_Cyt [Cyt] + PointedT_Cyt [Cyt]
   rate = (KfBranchDisFAD * PointedTArpFAD_Cyt)
   in Cyt
21. GADPiProf to GADProf: GADPiProf_Cyt [Cyt] <=> GADProf_Cyt [Cyt]
   rate = ((kf * GADPiProf_Cyt) - (KrPiRelease * Pi * GADProf_Cyt))
   with kf = 0.0312 s-1
   in Cyt
22. Prof Branching FAD: 2 GATProf_Cyt [Cyt] + ActiveArp_PM [PM] + FAD_Cyt [Cyt] <=> BarbedT_Cyt [Cyt] + ActiveNWASP_PM [PM] + 2 Prof_Cyt [Cyt] + PointedTArpFADPi_Cyt [Cyt]
   rate = (Kf * FAD_Cyt * (GATProf_Cyt ^ 2.0) * ActiveArp_PM)
   with Kf = 0.00054 1000000000 m9.mol-3.s-1
   in PM
23. GADProf to BarbedT: GADProf_Cyt [Cyt] + BarbedT_Cyt [Cyt] <=> FAT_Cyt [Cyt] + ProfBD_Cyt [Cyt]
   modifiers: PointedT_Cyt [Cyt] (raises the rate), BarbedD_Cyt [Cyt] (raises the rate), BarbedDPi_Cyt [Cyt] (raises the rate)
   rate = ((KfGADPBarb * BarbedT_Cyt * GADProf_Cyt) - ((1.0 - exp( - (FAT_Cyt / PointedT_Cyt))) * KrGADPBarb * ProfBD_Cyt * BarbedT_Cyt / (BarbedD_Cyt + BarbedDPi_Cyt + BarbedT_Cyt)))
   in Cyt
24. GAD to BarbedT: GAD_Cyt [Cyt] + BarbedT_Cyt [Cyt] <=> FAT_Cyt [Cyt] + BarbedD_Cyt [Cyt]
   modifiers: PointedT_Cyt [Cyt] (raises the rate), BarbedDPi_Cyt [Cyt] (raises the rate)
   rate = ((KfGADBarb * BarbedT_Cyt * GAD_Cyt) - ((1.0 - exp( - (FAT_Cyt / PointedT_Cyt))) * KrGADBarb * BarbedD_Cyt * BarbedT_Cyt / (BarbedD_Cyt + BarbedDPi_Cyt + BarbedT_Cyt)))
   in Cyt
25. BarbedDPi to GADPi: BarbedDPi_Cyt [Cyt] <=> GADPi_Cyt [Cyt]
   rate = (kf * BarbedDPi_Cyt * exp( - L))
   with kf = 100 s-1
   in Cyt
26. PTAFAD to PDPiAFAD: PointedTArpFAD_Cyt [Cyt] <=> PointedDPiArpFAD_Cyt [Cyt]
   rate = ((Kf * PointedTArpFAD_Cyt) - (Kr * PointedDPiArpFAD_Cyt))
   with Kf = 0.3 s-1, Kr = 0 s-1
   in Cyt
27. BarDPi PonD to FADPi FAD: BarbedDPi_Cyt [Cyt] + PointedD_Cyt [Cyt] <=> FADPi_Cyt [Cyt] + FAD_Cyt [Cyt]
   rate = (kf * (1.0 - BrF) * PointedD_Cyt * BarbedDPi_Cyt / L)
   with kf = 300 uM-1.s-1
   in Cyt
28. GADPi to PointedT: PointedT_Cyt [Cyt] + GADPi_Cyt [Cyt] <=> FAT_Cyt [Cyt] + PointedDPi_Cyt [Cyt]
   modifier: PointedD_Cyt [Cyt] (raises the rate)
   rate = ((KfGATPoint * PointedT_Cyt * GADPi_Cyt) - ((1.0 - exp( - (FAT_Cyt / PointedT_Cyt))) * KrGATPoint * PointedDPi_Cyt * PointedT_Cyt / (PointedD_Cyt + PointedDPi_Cyt + PointedT_Cyt)))
   in Cyt
29. PDAFADPi to PDAFAD: PointedDArpFADPi_Cyt [Cyt] <=> PointedDArpFAD_Cyt [Cyt]
   rate = ((KfPiRelease * PointedDArpFADPi_Cyt) - (KrPiRelease * Pi * PointedDArpFAD_Cyt))
   in Cyt
30. PointedDPiArp dissociate FAD: PointedDPiArpFAD_Cyt [Cyt] <=> Arp23_Cyt [Cyt] + PointedDPi_Cyt [Cyt] + FAD_Cyt [Cyt]
   rate = (KfBranchDisFAD * PointedDPiArpFAD_Cyt)
   in Cyt
31. PTAFADPi to PDPiAFADPi: PointedTArpFADPi_Cyt [Cyt] <=> PointedDPiArpFADPi_Cyt [Cyt]
   rate = ((Kf * PointedTArpFADPi_Cyt) - (Kr * PointedDPiArpFADPi_Cyt))
   with Kf = 0.3 s-1, Kr = 0 s-1
   in Cyt
32. GAT to BarbedDPi: GAT_Cyt [Cyt] + BarbedDPi_Cyt [Cyt] <=> BarbedT_Cyt [Cyt] + FADPi_Cyt [Cyt]
   modifiers: PointedDPi_Cyt [Cyt] (raises the rate), BarbedD_Cyt [Cyt]
   rate = ((KfGATBarb * BarbedDPi_Cyt * GAT_Cyt) - ((1.0 - exp( - (FADPi_Cyt / PointedDPi_Cyt))) * KrGATBarb * BarbedT_Cyt * BarbedDPi_Cyt / (BarbedD_Cyt + BarbedDPi_Cyt + BarbedT_Cyt)))
   in Cyt
33. PointedDPi to PointedD: PointedDPi_Cyt [Cyt] <=> PointedD_Cyt [Cyt]
   rate = ((KfPiRelease * PointedDPi_Cyt) - (KrPiRelease * Pi * PointedD_Cyt))
   in Cyt
34. GADPiBthy to GADBthy: GADPiBThy_Cyt [Cyt] <=> GADBThy_Cyt [Cyt]
   rate = ((Kf * GADPiBThy_Cyt) - (KrPiRelease * Pi * GADBThy_Cyt))
   with Kf = 0.0312 s-1
   in Cyt
35.  BarbedT to GAT: BarbedT_Cyt [Cyt] <=> GAT_Cyt [Cyt]
   rate = (kf * BarbedT_Cyt * exp( - L))
   with kf = 100 s-1
   in Cyt
36. BarbedT PointedD to FAT FAD: BarbedT_Cyt [Cyt] + PointedD_Cyt [Cyt] <=> FAD_Cyt [Cyt] + FAT_Cyt [Cyt]
   rate = (kf * (1.0 - BrF) * PointedD_Cyt * BarbedT_Cyt / L)
   with kf = 300 uM-1.s-1
   in Cyt
37. BarbedT to BarbedDPi1: ProfBT_Cyt [Cyt] <=> ProfBDPi_Cyt [Cyt]
   rate = ((Kf * ProfBT_Cyt) - (Kr * ProfBDPi_Cyt))
   with Kf = 0.3 s-1, Kr = 0 s-1
   in Cyt
38. PDPiAFAT to PDAFAT: PointedDPiArpFAT_Cyt [Cyt] <=> PointedDArpFAT_Cyt [Cyt]
   rate = ((KfPiRelease * PointedDPiArpFAT_Cyt) - (KrPiRelease * Pi * PointedDArpFAT_Cyt))
   in Cyt
39. Branching FADPi: FADPi_Cyt [Cyt] + 2 GAT_Cyt [Cyt] + ActiveArp_PM [PM] <=> PointedTArpFADPi_Cyt [Cyt] + ActiveNWASP_PM [PM] + BarbedT_Cyt [Cyt]
   rate = (Kf * FADPi_Cyt * (GAT_Cyt ^ 2.0) * ActiveArp_PM)
   with Kf = 0.00054 1000000000 m9.mol-3.s-1
   in PM
40. STIM_to_NWASP: (nothing) => ActiveNWASP_PM [PM]
   modifier: Stim_PM [PM]
   rate = (KS_NWASP * ((t > t1) && (t < t2)) * Stim_PM)
   in PM
41. GADPi to GAD: GADPi_Cyt [Cyt] <=> GAD_Cyt [Cyt]
   rate = ((KfPiRelease * GADPi_Cyt) - (KrPiRelease * Pi * GAD_Cyt))
   in Cyt
42. GAD to GADBThy: GAD_Cyt [Cyt] + BThy_Cyt [Cyt] <=> GADBThy_Cyt [Cyt]
   rate = (((Kf * GAD_Cyt) * BThy_Cyt) - (Kr * GADBThy_Cyt))
   with Kf = 1 s-1.uM-1, Kr = 100 s-1
   in Cyt
43. GADPi to BarbedDPi: GADPi_Cyt [Cyt] <=> FADPi_Cyt [Cyt]
   modifiers: BarbedDPi_Cyt [Cyt] (raises the rate), PointedDPi_Cyt [Cyt] (raises the rate), BarbedD_Cyt [Cyt] (raises the rate), BarbedT_Cyt [Cyt] (raises the rate)
   rate = ((KfGATBarb * BarbedDPi_Cyt * GADPi_Cyt) - ((1.0 - exp( - (FADPi_Cyt / PointedDPi_Cyt))) * KrGATBarb * BarbedDPi_Cyt * BarbedDPi_Cyt / (BarbedD_Cyt + BarbedDPi_Cyt + BarbedT_Cyt)))
   in Cyt
44. PointedT to PointedDPi: PointedT_Cyt [Cyt] <=> PointedDPi_Cyt [Cyt]
   rate = ((Kf * PointedT_Cyt) - (Kr * PointedDPi_Cyt))
   with Kf = 0.3 s-1, Kr = 0 s-1
   in Cyt
45. PointedTArp dissociate FAT: PointedTArpFAT_Cyt [Cyt] <=> FAT_Cyt [Cyt] + Arp23_Cyt [Cyt] + PointedT_Cyt [Cyt]
   rate = (KfBranchDisFAT * PointedTArpFAT_Cyt)
   in Cyt
46. Branching FAT: 2 GAT_Cyt [Cyt] + ActiveArp_PM [PM] + FAT_Cyt [Cyt] <=> PointedTArpFAT_Cyt [Cyt] + ActiveNWASP_PM [PM] + BarbedT_Cyt [Cyt]
   rate = (Kf * FAT_Cyt * (GAT_Cyt ^ 2.0) * ActiveArp_PM)
   with Kf = 0.00054 1000000000 m9.mol-3.s-1
   in PM
47. GADPi to BarbedT: BarbedT_Cyt [Cyt] + GADPi_Cyt [Cyt] <=> BarbedDPi_Cyt [Cyt] + FAT_Cyt [Cyt]
   modifiers: PointedT_Cyt [Cyt] (raises the rate), BarbedD_Cyt [Cyt]
   rate = ((KfGATBarb * BarbedT_Cyt * GADPi_Cyt) - ((1.0 - exp( - (FAT_Cyt / PointedT_Cyt))) * KrGATBarb * BarbedDPi_Cyt * BarbedT_Cyt / (BarbedD_Cyt + BarbedDPi_Cyt + BarbedT_Cyt)))
   in Cyt
48. 2CofFADcounter to BarD PonD: 2 CofFADcounter_Cyt [Cyt] <=> BarbedD_Cyt [Cyt] + 2 Cof_Cyt [Cyt] + PointedD_Cyt [Cyt]
   rate = (kf * CofFADcounter_Cyt)
   with kf = 0.012 s-1
   in Cyt
49. PointedDPi to GADPi: PointedDPi_Cyt [Cyt] <=> GADPi_Cyt [Cyt]
   rate = (kf * PointedDPi_Cyt * exp( - L))
   with kf = 100 s-1
   in Cyt
50. ArpFADPi to ArpFAD: PointedTArpFADPi_Cyt [Cyt] <=> PointedTArpFAD_Cyt [Cyt]
   rate = ((KfPiRelease * PointedTArpFADPi_Cyt) - (KrPiRelease * Pi * PointedTArpFAD_Cyt))
   in Cyt
51. GAD to PointedDPi: GAD_Cyt [Cyt] + PointedDPi_Cyt [Cyt] <=> FADPi_Cyt [Cyt] + PointedD_Cyt [Cyt]
   modifier: PointedT_Cyt [Cyt] (raises the rate)
   rate = ((KfGADPoint * PointedDPi_Cyt * GAD_Cyt) - ((1.0 - exp( - (FADPi_Cyt / PointedDPi_Cyt))) * KrGADPoint * PointedD_Cyt * PointedDPi_Cyt / (PointedD_Cyt + PointedDPi_Cyt + PointedT_Cyt)))
   in Cyt
52. GAT to PointedD: PointedD_Cyt [Cyt] + GAT_Cyt [Cyt] <=> PointedT_Cyt [Cyt] + FAD_Cyt [Cyt]
   modifier: PointedDPi_Cyt [Cyt]
   rate = ((KfGATPoint * PointedD_Cyt * GAT_Cyt) - ((1.0 - exp( - (FAD_Cyt / PointedD_Cyt))) * KrGATPoint * PointedT_Cyt * PointedD_Cyt / (PointedD_Cyt + PointedDPi_Cyt + PointedT_Cyt)))
   in Cyt
53. PointedTArp dissociate FADPi: PointedTArpFADPi_Cyt [Cyt] <=> PointedT_Cyt [Cyt] + FADPi_Cyt [Cyt] + Arp23_Cyt [Cyt]
   rate = (KfBranchDisFAT * PointedTArpFADPi_Cyt)
   in Cyt
54. GAT to GATBThy: BThy_Cyt [Cyt] + GAT_Cyt [Cyt] <=> GATBThy_Cyt [Cyt]
   rate = (((Kf * BThy_Cyt) * GAT_Cyt) - (Kr * GATBThy_Cyt))
   with Kf = 1 s-1.uM-1, Kr = 0.9 s-1
   in Cyt
55. FAT to FADPi: FAT_Cyt [Cyt] <=> FADPi_Cyt [Cyt]
   rate = ((Kf * FAT_Cyt) - (Kr * FADPi_Cyt))
   with Kf = 0.3 s-1, Kr = 0 s-1
   in Cyt
56. FADPi to CofFADPi: FADPi_Cyt [Cyt] + Cof_Cyt [Cyt] <=> CofFADPi_Cyt [Cyt]
   rate = (((Kf * FADPi_Cyt) * Cof_Cyt) - (Kr * CofFADPi_Cyt))
   with Kf = 1 s-1.uM-1, Kr = 20 s-1
   in Cyt

This is filopodia formation (Virtual Cell model, repository virtualcell/vcdb).



cloned from 'les-new' owned by user les
cloned from 'Actin Dendritic Nucleation ' owned by user JDitlev
cloned from 'Actin Dendritic Nucleation (2G-actin)' owned by user les
Full Reaction Network for Actin Dendritic Nucleation (part 1 of 2)